Regulon: SO4326 regulon
Species: Shewanella sp ANA-3
Database: RegPrecise 3
Biological process: Multidrug resistance
Regulator family: TetR
Regulator locus tag: Shewana3_0373
Regulog: SO4326 - Shewanellaceae
Regulator type: Transcription factor
Regulation mode: repressor
Size: 3 genes in 1 operons
Method: comparative genomics reconstruction; positions are relative to the first gene's start codon

Regulated operons:
Operon vexR-vexB-vexA
  Site: ATGAATGAACGTTCATTCAT at -42 (score 7.6)
  vexR (Shewana3_0373): putative bile resistance transcriptional regulator VexR, TetR family
  vexB (Shewana3_0372): Probable Co/Zn/Cd efflux system membrane fusion protein
  vexA (Shewana3_0371): Cation/multidrug efflux pump
